A compound

[Properties]
* Formula: C6H4N2
* Exact mass: 104.0374
* Mol weight: 104.11

The compound described above: 4-Cyanopyridine
KEGG compound C02234

[Cross-references]
* CAS: 100-48-1
* PubChem: 5298
* ChEBI: 28020
* J-GLOBAL: J39.102F
